Reactions and enzymes of one metabolic pathway
- UDP-N-acetylglucosamine 2-epimerase (non-hydrolysing) (EC 5.1.3.14) [Escherichia coli K-12 wecB; Bacillus subtilis subsp. subtilis str. 168 mnaA]: UDP-N-acetyl-alpha-D-glucosamine = UDP-N-acetyl-alpha-D-mannosamine
   note: possibly intermediate (2-acetamido-D-glucal); natural substrates
   ids: KEGG R00420; MetaCyc UDPGLCNACEPIM-RXN; SABIO-RK 875; BRENDA BR189
- UDP-N-acetylglucosamine-undecaprenyl-phosphate N-acetylglucosaminephosphotransferase (EC 2.7.8.33) [Escherichia coli K-12 wecA; Bacillus subtilis subsp. subtilis str. 168 tagO]: UDP-N-acetyl-alpha-D-glucosamine + ditrans,octacis-undecaprenyl phosphate = UMP + N-acetyl-alpha-D-glucosaminyl-diphospho-ditrans,octacis-undecaprenol
   note: natural substrates
   ids: KEGG R08856; MetaCyc GLCNACPTRANS-RXN; BRENDA BR49478
- poly(ribitol-phosphate) alpha-N-acetylglucosaminyltransferase (EC 2.4.1.70): UDP-N-acetyl-alpha-D-glucosamine + (Rib-ol-P)n-(Rib-ol)-P-Gro-P-Gro-P-ManNAc-GlcNAc-PP-undecaprenol = (Rib-ol-P)n-[2-(alphaGlcNac)-Rib-ol-P]-Gro-P-Gro-P-ManNAc-GlcNAc-PP-undecaprenol + UDP + H+
   note: natural substrates, polymer
   ids: MetaCyc 2.4.1.53-RXN
- poly(ribitol-phosphate) beta-N-acetylglucosaminyltransferase (EC 2.4.1.355): UDP-N-acetyl-alpha-D-glucosamine + (Rib-ol-P)n-[2-(alphaGlcNac)-Rib-ol-P]-Gro-P-Gro-P-ManNAc-GlcNAc-PP-undecaprenol = [2-(betaGlcNac)-Rib-ol-P]n-[2-(alphaGlcNac)-Rib-ol-P]-Gro-P-Gro-P-ManNAc-GlcNAc-PP-undecaprenol + UDP + H+
   note: natural substrates, polymer
   ids: MetaCyc RXN-18020
- ribitol-5-phosphate 2-dehydrogenase (EC 1.1.1.137); ribitol-5-phosphate 2-dehydrogenase (NADP+) (EC 1.1.1.405): D-ribitol 5-phosphate + NADP+ = D-ribulose 5-phosphate + NADPH + H+
   note: NAD+ (see R01524); natural substrates
   ids: KEGG R01525; MetaCyc RIBITOL-5-PHOSPHATE-2-DEHYDROGENASE-RXN,RXN-18411; SABIO-RK 1694; BRENDA BR29203
- D-ribitol-5-phosphate cytidylyltransferase (EC 2.7.7.40) [Homo sapiens CRPPA; Mus musculus Crppa]: CTP + D-ribitol 5-phosphate = diphosphate + CDP-ribitol
   note: natural substrates
   ids: KEGG R02921; MetaCyc 2.7.7.40-RXN; SABIO-RK 2780; BRENDA BR48082
- L-glutamine-phosphate cytidylyltransferase (EC 2.7.7.103); glycerol-3-phosphate cytidylyltransferase (EC 2.7.7.39) [Bacillus subtilis subsp. subtilis str. 168 tagD]: CTP + sn-glycerol 3-phosphate = diphosphate + CDP-glycerol
   note: natural substrates
   ids: KEGG R00856; MetaCyc 2.7.7.39-RXN; BRENDA BR48081,BS359875
- D-alanine-[D-alanyl-carrier protein] ligase (EC 6.2.1.54) [Bacillus subtilis subsp. subtilis str. 168 dltA]: ATP + D-alanine + holo-[D-alanyl-carrier protein] = AMP + diphosphate + D-alanyl-[D-alanyl-carrier protein]
   note: natural substrates, protein
   ids: MetaCyc RXN-18014; BRENDA BR52380
-  (EC 2.3.2.M5): D-alanyl-[D-alanyl carrier protein] + phosphatidylglycerol = 2-O-D-alanyl-1-O-phosphatidylglycerol + holo [D-alanyl carrier protein]
   note: natural substrates, generic, protein
   ids: MetaCyc RXN-18013
-  (EC 2.7.8.M1): polyisoprenyl-poly(ribitol phosphate) teichoate (S. aureus) + Und-PP-[beta-D-GlcNAc-(1rarr4)]-MurNAc-L-Ala-gamma-D-iGln-(6-N-Gly5)-L-Lys-D-Ala-D-Ala + H2O = [(4-D-Ala)-(2-GlcNAc)-Rib-ol-P]n-Gro-P-Gro-P-beta-D-ManNAc-(1rarr4)-alpha-D-GlcNAc-P-peptidoglycan + di-trans,octa-cis-undecaprenyl phosphate + di-trans,octa-cis-undecaprenyl diphosphate + H+
   note: natural substrates, generic, polymer
   ids: MetaCyc RXN-18027
- teichoic acid glycerol-phosphate primase (EC 2.7.8.44) [Bacillus subtilis subsp. subtilis str. 168 tagB]: beta-D-ManNAc-(1rarr4)-alpha-D-GlcNAc-PP-Und + CDP-glycerol = H+ + Gro-P-beta-D-ManNAc-(1rarr4)-alpha-D-GlcNAc-PP-Und + CMP
   note: natural substrates
   ids: MetaCyc TEICHOICSYN3-RXN
- N-acetylglucosaminyldiphosphoundecaprenol N-acetyl-beta-D-mannosaminyltransferase (EC 2.4.1.187) [Bacillus subtilis subsp. subtilis str. 168 tagA]: UDP-N-acetyl-alpha-D-mannosamine + N-acetyl-alpha-D-glucosaminyl-diphospho-ditrans,octacis-undecaprenol = UDP + N-acetyl-beta-D-mannosaminyl-(1->4)-N-acetyl-alpha-D-glucosaminyl-diphospho-ditrans,octacis-undecaprenol
   note: natural substrates
   ids: KEGG R05566,R06129; MetaCyc TEICHOICSYN2-RXN; BRENDA BR44182
-  (EC 2.3.1.M32): 2-O-D-alanyl-1-O-phosphatidylglycerol + [2-(betaGlcNac)-Rib-ol-P]n-[2-(alphaGlcNac)-Rib-ol-P]-Gro-P-Gro-P-ManNAc-GlcNAc-PP-undecaprenol = phosphatidylglycerol + polyisoprenyl-poly(ribitol phosphate) teichoate (S. aureus)
   note: natural substrates, generic, polymer
   ids: MetaCyc 6.1.1.13-RXN
- ABC-type teichoic-acid transporter (EC 7.5.2.4) [Bacillus subtilis subsp. subtilis str. 168 tagH]: [2-(betaGlcNac)-Rib-ol-P]n-[2-(alphaGlcNac)-Rib-ol-P]-Gro-P-Gro-P-ManNAc-GlcNAc-PP-undecaprenol + ATP + H2O = [2-(betaGlcNac)-Rib-ol-P]n-[2-(alphaGlcNac)-Rib-ol-P]-Gro-P-Gro-P-ManNAc-GlcNAc-PP-undecaprenol + ADP + phosphate + H+
   note: natural substrates, polymer
   ids: MetaCyc TRANS-RXN-314
- CDP-ribitol ribitolphosphotransferase (EC 2.7.8.14): CDP-ribitol + Gro-P-Gro-P-ManNAc-GlcNAc-PP-undecaprenol = CMP + Rib-ol-P-Gro-P-Gro-P-ManNAc-GlcNAc-PP-undecaprenol + H+
   note: natural substrates
   ids: MetaCyc RXN-18007
- CDP-ribitol ribitolphosphotransferase (EC 2.7.8.14): CDP-ribitol + Rib-ol-P-Gro-P-Gro-P-ManNAc-GlcNAc-PP-undecaprenol = CMP + (Rib-ol-P)n-(Rib-ol)-P-Gro-P-Gro-P-ManNAc-GlcNAc-PP-undecaprenol + H+
   note: natural substrates, polymer
   ids: MetaCyc RXN-18008
- teichoic acid glycerol-phosphate transferase (EC 2.7.8.45): Gro-P-beta-D-ManNAc-(1rarr4)-alpha-D-GlcNAc-PP-Und + CDP-glycerol = Gro-P-Gro-P-ManNAc-GlcNAc-PP-undecaprenol + CMP + H+
   note: natural substrates
   ids: MetaCyc RXN-18006
Gene names in square brackets are Swiss-Prot proteins with that EC number.

Pathway: poly(ribitol phosphate) wall teichoic acid biosynthesis II (S. aureus) (MetaCyc pathway; reactions matched in BKMS-react)